Pathway figure: PPI network vs
Paper: Revealing the Mechanisms of Shikonin Against Diabetic Wounds: A Combined Network Pharmacology and In Vitro Investigation. Meng Tian, et al. J Diabetes Res. 2025;2025(NA). PMC11986939, F3
Possible Homo sapiens genes, matched automatically to the figure's text: KIT, ACF, SRC, UMPS, EGFR, ESR1, PPARD, IL2, RAF1, INSR, JAK2

Caption: PPI network vs. hub-pathway network diagram. (a) PPI network diagram. Each point in the graph corresponds to an intersecting gene. The larger the dot, the darker the color, and the larger the font, the higher the MNC score. (b) Network diagram of the “hub gene–PI3K–AKT signaling pathway”. Hexagons are intersecting genes annotated to the pathway, and red dots are hub genes. PPI: protein–protein interaction
